# C8x-C8y:*-N4y:C8y+N4x-C8y+N4x
KEGG reaction class RC03617 (atom-type changes at the reaction centre, the different atoms and the matched atoms)

[Substrate-product pairs]
- Aetokthonotoxin / 5,7-Dibromoindole-3-carbonitrile

[Reactions]
- 5,7-Dibromoindole-3-carbonitrile + 2,3,5-Tribromoindole <=> Aetokthonotoxin (R13748)

[Pathways]
- Biosynthesis of various other secondary metabolites (rn00997)
- Metabolic pathways (rn01100)
- Biosynthesis of secondary metabolites (rn01110)

[Orthologs]
- aetokthonotoxin synthase (K29231)
